Organism: Homo sapiens
Source: PhosphoSitePlus regulatory sites

Modified sites with a known effect (4):
- Y466 phosphorylation: VFLRCINyVFFPSLK | function: protein stabilization; molecular association, regulation; receptor internalization, inhibited; phosphorylation | process: transcription, induced | protein binding: STAT2 (induced); STAT1 (induced) | note: virally induced and negatively regulated by PTP1B dephosphorylatyion of human Y466 | PMID 12220192; 23129613; 8605876; 9121453
- S532 phosphorylation: KKYSSQTsQDSGNYS | function: protein degradation; ubiquitination; activity, inhibited; phosphorylation | process: apoptosis, inhibited; signaling pathway regulation | note: regulation of PERK1 pathway; attenuation of INF alpha/beta signaling; induces phosphorylation at S535 | PMID 19948722; 21666722; 21695243; 28122987
- S535 phosphorylation: SSQTSQDsGNYSNED | function: protein degradation; molecular association, regulation; ubiquitination | process: signaling pathway regulation | protein binding: BTRC (effect not reported) | note: regulation of PERK1 pathway; attenuation of INF alpha/beta signaling | PMID 15337770; 16551269; 21695243; 21865166; 26676772
- S539 phosphorylation: SQDSGNYsNEDESES | function: protein degradation; ubiquitination | PMID 26676772

Protein: IFNAR1 (interferon alpha and beta receptor subunit 1)
Protein type: Membrane protein, integral; Receptor, cytokine
UniProt: P17181
